Published model iPP668: IMP Biosynthesis
Organism: an organism that the file does not name
1 reaction.
The model file names no subsystems; reactions are grouped by the subsystem or pathway that their identifiers have in BiGG, VMH, KEGG or MetaCyc, so a group may be only a fragment of its pathway.

- air + co2 <=> 5aizc + h in the cytoplasm. Phosphoribosylaminoimidazole carboxylase (EC 4.1.1.21), no gene assigned.